Equation: a 2-deoxystreptamine antibiotic + acetyl-CoA = an N(3)-acetyl-2-deoxystreptamine antibiotic + CoA + H(+)
Left side:
- a 2-deoxystreptamine antibiotic [2-deoxystreptamine cation]: CHEBI:77452; formula C6H14N2O3R2, charge 2; SMILES *O[C@@H]1[C@@H](O)[C@H](O*)[C@@H]([NH3+])C[C@H]1[NH3+]
- acetyl-CoA [acetyl-CoA(4−)]: CHEBI:57288; formula C23H34N7O17P3S, charge -4; SMILES CC(=O)SCCNC(=O)CCNC(=O)[C@H](O)C(C)(C)COP(=O)([O-])OP(=O)([O-])OC[C@H]1O[C@@H](n2cnc3c(N)ncnc32)[C@H](O)[C@@H]1OP(=O)([O-])[O-]
Right side:
- an N(3)-acetyl-2-deoxystreptamine antibiotic [N3-acetyl-2-deoxystreptamine antibiotic(1+)]: CHEBI:57921; formula C8H15N2O4R2, charge 1; SMILES [1*]O[C@@H]1[C@@H](O)[C@H](O[2*])[C@@H](NC(C)=O)C[C@H]1[NH3+]
- CoA [coenzyme A(4−)]: CHEBI:57287; formula C21H32N7O16P3S, charge -4; SMILES CC(C)(COP(=O)([O-])OP(=O)([O-])OC[C@H]1O[C@@H](n2cnc3c(N)ncnc32)[C@H](O)[C@@H]1OP(=O)([O-])[O-])[C@@H](O)C(=O)NCCC(=O)NCCS
- H(+) [hydron]: CHEBI:15378; formula H, charge 1; SMILES [H+]
Reaction SMILES (left to right): *O[C@@H]1[C@@H](O)[C@H](O*)[C@@H]([NH3+])C[C@H]1[NH3+].CC(=O)SCCNC(=O)CCNC(=O)[C@H](O)C(C)(C)COP(=O)([O-])OP(=O)([O-])OC[C@H]1O[C@@H](N2C=NC3=C2N=CN=C3N)[C@H](O)[C@@H]1OP(=O)([O-])[O-]>>[1*]O[C@@H]1[C@@H](O)[C@H](O[2*])[C@@H](NC(C)=O)C[C@H]1[NH3+].CC(C)(COP(=O)([O-])OP(=O)([O-])OC[C@H]1O[C@@H](N2C=NC3=C2N=CN=C3N)[C@H](O)[C@@H]1OP(=O)([O-])[O-])[C@@H](O)C(=O)NCCC(=O)NCCS.[H+]
Status: approved, chemically balanced.

Enzymes curated in Swiss-Prot (10 proteins, 8 organisms):
- Pseudomonas aeruginosa: aacC3 (P29808; physiological direction left-to-right; experimental; PMID:1649572, PMID:35921328)
- Acinetobacter baumannii: aacC2 (P29807)
- Enterobacter cloacae: aacC3 (P0A256)
- Micromonospora chalcea: aacC9 (P29810)
- Salmonella sp: aacC4 (P08988); aacC3 (P0A255); aacC3 (P13246)
- Serratia marcescens: aac3-Vb (Q01515)
- Streptomyces fradiae (Streptomyces roseoflavus): aacC8 (P29809)
- Streptomyces paromomycinus (Streptomyces rimosus subsp. paromomycinus): aacC7 (P30180)

Literature: PMID:356726

Enzyme classification: EC 2.3.1.81, aminoglycoside N(3)-acetyltransferase
Gene Ontology function: GO:0046353 aminoglycoside 3-N-acetyltransferase activity
Cross-references: MetaCyc AMINOGLYCOSIDE-N3-ACETYLTRANSFERASE-RXN; KEGG R04348
Rhea entry RHEA:12665.
